Organism: Blochmanniella pennsylvanica (strain BPEN)

Member: Acyl carrier protein, gene acpP (BPEN_415), UniProt Q494E2
  Location: Cytoplasm
  Function: Carrier of the growing fatty acid chain in fatty acid biosynthesis.
  Evidence for the pathway: by sequence model
Member: 3-hydroxydecanoyl-[acyl-carrier-protein] dehydratase, gene fabA (BPEN_432), UniProt Q492P4, EC 4.2.1.59, 5.3.3.14
  a (3R)-hydroxyacyl-[ACP] = a (2E)-enoyl-[ACP] + H2O [RHEA:13097]
  (3R)-hydroxydecanoyl-[ACP] = (2E)-decenoyl-[ACP] + H2O [RHEA:41860]
  (2E)-decenoyl-[ACP] = (3Z)-decenoyl-[ACP] [RHEA:23568]
  Location: Cytoplasm
  Function: Necessary for the introduction of cis unsaturation into fatty acids. Catalyzes the dehydration of (3R)-3-hydroxydecanoyl-ACP to E-(2)-decenoyl-ACP and then its isomerization to Z-(3)-decenoyl-ACP. Can catalyze the dehydratase reaction for beta-hydroxyacyl-ACPs with saturated chain lengths up to 16:0, being most active on intermediate chain length.
  Evidence for the pathway: by sequence model
Member: Beta-ketoacyl-[acyl-carrier-protein] synthase III, gene fabH (BPEN_418), UniProt Q492Q4, EC 2.3.1.180
  malonyl-[ACP] + acetyl-CoA + H(+) = 3-oxobutanoyl-[ACP] + CO2 + CoA [RHEA:12080]
  Location: Cytoplasm
  Evidence for the pathway: by sequence model

Pathway: fatty acid biosynthesis (lipid metabolism) in Blochmanniella pennsylvanica (strain BPEN).
